Evans2004 - Cell based mathematical model of topotecan (BioModels BIOMD0000000945)

Organism: Homo sapiens
Publication: PMID 15094319
Annotated as: PW:0002367, EFO:0006492

A two compartment mathematical model of the antineoplastic compound topotecan
Publication: A mathematical model for the in vitro kinetics of the anti-cancer agent topotecan. | Evans ND, Errington RJ, Shelley M, Feeney GP, Chapman MJ, Godfrey KR, Smith PJ, Chappell MJ | Mathematical biosciences , 6/ 2004 , Volume 189 , Issue 2 , pages: 185-217 , PubMed ID: 15094319 | School of Engineering, University of Warwick, Coventry CV4 7AL, UK. | In this paper a compartmental modelling approach is applied to provide a mathematical description of the activity of the anti-cancer agent topotecan, and delivery to its nuclear DNA target following administration. The activity of topotecan in defined buffers is first modelled using a linear two compartment model that then forms the basis of a cell based model for drug activity in live cell experiments. An identifiability analysis is performed before parameter estimation to ensure that the model output (i.e., continuous, perfect and noise-free data) uniquely determines the parameters. Parameter estimation is performed using experimental data which offers concentrations of active and inactive forms of topotecan from high performance liquid chromatography methods.

Compartments: human lymphoma cells (size 1) BTO:0000785, EFO:0006492

Species
- L_m: initial 10; fixed; CHEBI:25000; KEGG C11158; GO:0005576; CHEBI:35610
- H_m: initial 0; fixed; CHEBI:35868; KEGG C11158; GO:0005576
- L_c: initial 0; fixed; CHEBI:25000; KEGG C11158; GO:0005622; CHEBI:35610
- H_c: initial 0; fixed; CHEBI:35868; KEGG C11158; GO:0005622
- L_n: initial 0; fixed; CHEBI:16991; CHEBI:25000; KEGG C11158; GO:0005634; CHEBI:35610; GO:0065004

Rules and equations
- v_1 = V_m / (V_c * 400000) * 0.001
- v_2 = V_n / V_c
- d(L_m)/dt = (-(k_0_m + k_i)) * L_m + k_c_m * H_m + k_e * v_1 * L_c
- d(H_m)/dt = k_0_m * L_m - k_c_m * H_m
- d(L_c)/dt = k_i * v_1 * L_m - (k_e + k_o_c) * L_c + k_c_c * H_c - k_b * (B_T - L_n) * L_c + v_2 * k_d * L_n
- d(H_c)/dt = k_o_c * L_c - k_c_c * H_c
- d(L_n)/dt = k_b * v_2 * (B_T - L_n) * L_c - k_d * L_n

Parameters
k_0_m (k_0,m) = 0.0289; k_i = 0.000309; k_e = 1.014; k_o_c (k_o,c) = 0.026553; k_c_c (k_c,c) = 0.18637; k_d = 4.4489; k_c_m (k_c,m) = 0.000106; k_b = 0.00085341; B_T = 28.9; V_m = 2e+12; V_c = 829; V_n = 326
D = 10

Initial assignments
- L_m = D